RNA polymerase bacterial (SEED subsystem)

Functional roles, each with the reactions it catalyses.

DNA-directed RNA polymerase alpha subunit (EC 2.7.7.6)
  (nothing) <=> RNA transcription (rxn13784)
DNA-directed RNA polymerase beta subunit (EC 2.7.7.6)
  (nothing) <=> RNA transcription (rxn13784)
DNA-directed RNA polymerase beta' subunit (EC 2.7.7.6)
  (nothing) <=> RNA transcription (rxn13784)

Class: RNA Metabolism > Transcription